Regulation of odontogenesis enabled by rspo2 and rspo3 Drer
GO-CAM causal activity model. Organism: Danio rerio.

Activities:
1. activity of rspo3 [mutant phenotype: PMID 33712657]
   is causally upstream of or within regulation of odontogenesis [mutant phenotype: PMID 33712657]

2. activity of rspo3 [genetic interaction: PMID 33712657]
   is causally upstream of or within pectoral fin development [genetic interaction: PMID 33712657]

3. activity of rspo3 [mutant phenotype: PMID 33712657]
   is causally upstream of or within cranial skeletal system development [mutant phenotype: PMID 33712657]

4. activity of rspo2 [genetic interaction: PMID 33712657]
   is causally upstream of or within pectoral fin development [genetic interaction: PMID 33712657]

5. activity of rspo2 [genetic interaction: PMID 33712657]
   is causally upstream of or within regulation of odontogenesis [genetic interaction: PMID 33712657]

6. activity of rspo2 [genetic interaction: PMID 33712657]
   is causally upstream of or within cranial skeletal system development [genetic interaction: PMID 33712657]
Other statements:
- cranial skeletal system development
- molecular_function
- pectoral fin development
- regulation of odontogenesis
- rspo2
- rspo3

Gene products: rspo2, rspo3